A biochemical reaction

## Equation
Leukotriene C4 + H2O <=> Leukotriene D4 + L-Glutamate

## Compounds
- H2O (C00001, H2O)
- L-Glutamate (C00025, C5H9NO4)
- Leukotriene C4 (C02166, C30H47N3O9S)
- Leukotriene D4 (C05951, C25H40N2O6S)

## Substrate-product pairs
- Leukotriene C4 / Leukotriene D4 (RC00064)
- L-Glutamate / Leukotriene C4 (RC00090)

## Pathways
- Arachidonic acid metabolism (map00590)
- Metabolic pathways (map01100)

The reaction described above: leukotriene-C4 hydrolase
KEGG reaction R09875

## Enzymes
- leukotriene-C4 hydrolase (EC 3.4.19.14)

## Orthologs
- gamma-glutamyltranspeptidase / glutathione hydrolase / leukotriene-C4 hydrolase (GGT1_5, CD224, K18592): human GGT2, GGT1, GGT5; Arabidopsis GGT3, GGT4, GGT1, GGT2

## Cross-references
- RHEA: 31566
